MNXR192127: dimethylmaleate hydratase

Reaction: (2R,3S)-2,3-dimethylmalate (MNXM1108563) = dimethylmaleate (MNXM731917) + H2O (WATER)
Mass and charge balanced.
EC numbers: 4.2.1.85 (dimethylmaleate hydratase)

The same reaction in each source database:
- Rhea 20253: (2R,3S)-2,3-dimethylmalate = dimethylmaleate + H2O
